NKAIN2
Organism: Homo sapiens
Identifier: Q5VXU1
Protein name: Sodium/potassium-transporting ATPase subunit beta-1-interacting protein 2

Regulation collected from pathway and interaction resources:
1. AR (Androgen receptor) regulates transcription of NKAIN2 [HTRIdb; PMID 20610535]

Intercellular roles and location: cell surface, plasma membrane, transmembrane, transporter